L-3-oxoalanyl-[L-seryl-carrier protein ClbE] (cpd48794) in ModelSEED biochemistry

formula C17H29N4O10PR2S, charge 0; SMILES *[NH2+][C@@H](COP(=O)([O-])OCC(C)(C)[C@@H](O)C(=O)NCCC(=O)NCCSC(=O)[C@@H](N)C=O)C(*)=O

MetaCyc L-3-Oxoalanyl-ClbE

Formed in:
- NAD + L-seryl-[L-seryl-carrier protein ClbE] <=> NADH + 2 H+ + L-3-oxoalanyl-[L-seryl-carrier protein ClbE] (rxn57700)
Consumed in:
- H2O + FAD + L-3-oxoalanyl-[L-seryl-carrier protein ClbE] <=> FADH2 + aminomalonyl-[L-seryl-carrier protein ClbE] (rxn57980)